iJN678: Sulfolipid Biosynthesis
Organism: Synechocystis sp. PCC 6803
10 reactions and 2 genes.

1. UDP-6-sulfo-6-deoxyglucose sulfohydrolase, EC 3.13.1.1
   H+ + Sulfite + UDPglucose → H2O + UDP-6-sulfoquinovose  (cytosol)
   Genes: sqdB

2. Sulfoquinovosyltransferase  (n-C16 0)
   1,2-Diacyl-sn-glycerol (dihexadecanoyl, n-C16:0) + H2O + UDP-6-sulfoquinovose → H+ + Sulfoquinovosyldiacylglycerol (n-C16 0) + UDP  (cytosol)
   Genes: slr0384

3. Sulfoquinovosyltransferase  (n-C16 1)
   1,2-Diacyl-sn-glycerol (dihexadec-9-enoyl, n-C16:1) + H2O + UDP-6-sulfoquinovose → H+ + Sulfoquinovosyldiacylglycerol (n-C16 1) + UDP  (cytosol)
   Genes: slr0384

4. Sulfoquinovosyltransferase  (n-C18 3)
   1,2-Diacyl-sn-glycerol (dioctadec-6-9-12-trienoyl, n-C18 3) + H2O + UDP-6-sulfoquinovose → H+ + Sulfoquinovosyldiacylglycerol (n-C18 3) + UDP  (cytosol)
   Genes: slr0384

5. Sulfoquinovosyltransferase  (n-C18 0)
   1,2-Diacyl-sn-glycerol (dioctadecanoyl, n-C18:0) + H2O + UDP-6-sulfoquinovose → H+ + Sulfoquinovosyldiacylglycerol (n-C18 0) + UDP  (cytosol)
   Genes: slr0384

6. Sulfoquinovosyltransferase  (n-C18 1)
   1,2-Diacyl-sn-glycerol (dioctadec-11-enoyl, n-C18:1) + H2O + UDP-6-sulfoquinovose → H+ + Sulfoquinovosyldiacylglycerol (n-C18 1) + UDP  (cytosol)
   Genes: slr0384

7. Sulfoquinovosyltransferase  (n-C18 1)
   1,2-Diacyl-sn-glycerol (dioctadec-9-enoyl, n-C18 1) + H2O + UDP-6-sulfoquinovose → H+ + Sulfoquinovosyldiacylglycerol (n-C18 1) + UDP  (cytosol)
   Genes: slr0384

8. Sulfoquinovosyltransferase  (n-C18 2)
   1,2-Diacyl-sn-glycerol (dioctadec-9-12-dienoyl, n-C18 2) + H2O + UDP-6-sulfoquinovose → H+ + Sulfoquinovosyldiacylglycerol (n-C18 2) + UDP  (cytosol)
   Genes: slr0384

9. Sulfoquinovosyltransferase  (n-C18 3)
   1,2-Diacyl-sn-glycerol (dioctadec-9-12-15-trienoyl, n-C18 3) + H2O + UDP-6-sulfoquinovose → H+ + Sulfoquinovosyldiacylglycerol (n-C18 3) + UDP  (cytosol)
   Genes: slr0384

10. Sulfoquinovosyltransferase  (n-C18 4)
   1,2-Diacyl-sn-glycerol (dioctadec-6-9-12-15-tetraenoyl, n-C18 4) + H2O + UDP-6-sulfoquinovose → H+ + Sulfoquinovosyldiacylglycerol (n-C18 4) + UDP  (cytosol)
   Genes: slr0384

Genes: slr0384, sqdB